bisphenol F (part 8 of 14)
Homo sapiens, Comparative Toxicogenomics Database, MeSH C000611646

- [INS protein co-treated with Dexamethasone co-treated with 1-Methyl-3-isobutylxanthine co-treated with Indomethacin co-treated with bisphenol F] results in decreased expression of RPS27 mRNA (PMID 28628672)
- [INS protein co-treated with Dexamethasone co-treated with 1-Methyl-3-isobutylxanthine co-treated with Indomethacin co-treated with bisphenol F] results in decreased expression of RPS2P18 mRNA (PMID 28628672)
- [INS protein co-treated with Dexamethasone co-treated with 1-Methyl-3-isobutylxanthine co-treated with Indomethacin co-treated with bisphenol F] results in decreased expression of RPS2P32 mRNA (PMID 28628672)
- [INS protein co-treated with Dexamethasone co-treated with 1-Methyl-3-isobutylxanthine co-treated with Indomethacin co-treated with bisphenol F] results in decreased expression of RPS3 mRNA (PMID 28628672)
- [INS protein co-treated with Dexamethasone co-treated with 1-Methyl-3-isobutylxanthine co-treated with Indomethacin co-treated with bisphenol F] results in decreased expression of RPS3P6 mRNA (PMID 28628672)
- [INS protein co-treated with Dexamethasone co-treated with 1-Methyl-3-isobutylxanthine co-treated with Indomethacin co-treated with bisphenol F] results in decreased expression of RPS6 mRNA (PMID 28628672)
- [INS protein co-treated with Dexamethasone co-treated with 1-Methyl-3-isobutylxanthine co-treated with Indomethacin co-treated with bisphenol F] results in decreased expression of RPSAP30 mRNA (PMID 28628672)
- [INS protein co-treated with Dexamethasone co-treated with 1-Methyl-3-isobutylxanthine co-treated with Indomethacin co-treated with bisphenol F] results in decreased expression of RPSAP47 mRNA (PMID 28628672)
- [INS protein co-treated with Dexamethasone co-treated with 1-Methyl-3-isobutylxanthine co-treated with Indomethacin co-treated with bisphenol F] results in decreased expression of RPSAP52 mRNA (PMID 28628672)
- [INS protein co-treated with Dexamethasone co-treated with 1-Methyl-3-isobutylxanthine co-treated with Indomethacin co-treated with bisphenol F] results in decreased expression of RRAGC mRNA (PMID 28628672)
- [INS protein co-treated with Dexamethasone co-treated with 1-Methyl-3-isobutylxanthine co-treated with Indomethacin co-treated with bisphenol F] results in decreased expression of RRBP1 mRNA (PMID 28628672)
- [INS protein co-treated with Dexamethasone co-treated with 1-Methyl-3-isobutylxanthine co-treated with Indomethacin co-treated with bisphenol F] results in decreased expression of RRP12 mRNA (PMID 28628672)
- [INS protein co-treated with Dexamethasone co-treated with 1-Methyl-3-isobutylxanthine co-treated with Indomethacin co-treated with bisphenol F] results in decreased expression of RTCB mRNA (PMID 28628672)
- [INS protein co-treated with Dexamethasone co-treated with 1-Methyl-3-isobutylxanthine co-treated with Indomethacin co-treated with bisphenol F] results in decreased expression of S100B mRNA (PMID 28628672)
- [INS protein co-treated with Dexamethasone co-treated with 1-Methyl-3-isobutylxanthine co-treated with Indomethacin co-treated with bisphenol F] results in decreased expression of SACM1L mRNA (PMID 28628672)
- [INS protein co-treated with Dexamethasone co-treated with 1-Methyl-3-isobutylxanthine co-treated with Indomethacin co-treated with bisphenol F] results in decreased expression of SAT2 mRNA (PMID 28628672)
- [INS protein co-treated with Dexamethasone co-treated with 1-Methyl-3-isobutylxanthine co-treated with Indomethacin co-treated with bisphenol F] results in decreased expression of SCMH1 mRNA (PMID 28628672)
- [INS protein co-treated with Dexamethasone co-treated with 1-Methyl-3-isobutylxanthine co-treated with Indomethacin co-treated with bisphenol F] results in decreased expression of SCML1 mRNA (PMID 28628672)
- [INS protein co-treated with Dexamethasone co-treated with 1-Methyl-3-isobutylxanthine co-treated with Indomethacin co-treated with bisphenol F] results in decreased expression of SCN8A mRNA (PMID 28628672)
- [INS protein co-treated with Dexamethasone co-treated with 1-Methyl-3-isobutylxanthine co-treated with Indomethacin co-treated with bisphenol F] results in decreased expression of SCOC mRNA (PMID 28628672)
- [INS protein co-treated with Dexamethasone co-treated with 1-Methyl-3-isobutylxanthine co-treated with Indomethacin co-treated with bisphenol F] results in decreased expression of SCRIB mRNA (PMID 28628672)
- [INS protein co-treated with Dexamethasone co-treated with 1-Methyl-3-isobutylxanthine co-treated with Indomethacin co-treated with bisphenol F] results in decreased expression of SCYL1 mRNA (PMID 28628672)
- [INS protein co-treated with Dexamethasone co-treated with 1-Methyl-3-isobutylxanthine co-treated with Indomethacin co-treated with bisphenol F] results in decreased expression of SDHA mRNA (PMID 28628672)
- [INS protein co-treated with Dexamethasone co-treated with 1-Methyl-3-isobutylxanthine co-treated with Indomethacin co-treated with bisphenol F] results in decreased expression of SDHD mRNA (PMID 28628672)
- [INS protein co-treated with Dexamethasone co-treated with 1-Methyl-3-isobutylxanthine co-treated with Indomethacin co-treated with bisphenol F] results in decreased expression of SEC16A mRNA (PMID 28628672)
- [INS protein co-treated with Dexamethasone co-treated with 1-Methyl-3-isobutylxanthine co-treated with Indomethacin co-treated with bisphenol F] results in decreased expression of SEC16B mRNA (PMID 28628672)
- [INS protein co-treated with Dexamethasone co-treated with 1-Methyl-3-isobutylxanthine co-treated with Indomethacin co-treated with bisphenol F] results in decreased expression of SEC23B mRNA (PMID 28628672)
- [INS protein co-treated with Dexamethasone co-treated with 1-Methyl-3-isobutylxanthine co-treated with Indomethacin co-treated with bisphenol F] results in decreased expression of SEPTIN9 mRNA (PMID 28628672)
- [INS protein co-treated with Dexamethasone co-treated with 1-Methyl-3-isobutylxanthine co-treated with Indomethacin co-treated with bisphenol F] results in decreased expression of SEPW1 mRNA (PMID 28628672)
- [INS protein co-treated with Dexamethasone co-treated with 1-Methyl-3-isobutylxanthine co-treated with Indomethacin co-treated with bisphenol F] results in decreased expression of SERINC2 mRNA (PMID 28628672)
- [INS protein co-treated with Dexamethasone co-treated with 1-Methyl-3-isobutylxanthine co-treated with Indomethacin co-treated with bisphenol F] results in decreased expression of SERPINE1 mRNA (PMID 28628672)
- [INS protein co-treated with Dexamethasone co-treated with 1-Methyl-3-isobutylxanthine co-treated with Indomethacin co-treated with bisphenol F] results in decreased expression of SETD1B mRNA (PMID 28628672)
- [INS protein co-treated with Dexamethasone co-treated with 1-Methyl-3-isobutylxanthine co-treated with Indomethacin co-treated with bisphenol F] results in decreased expression of SETD2 mRNA (PMID 28628672)
- [INS protein co-treated with Dexamethasone co-treated with 1-Methyl-3-isobutylxanthine co-treated with Indomethacin co-treated with bisphenol F] results in decreased expression of SETD3 mRNA (PMID 28628672)
- [INS protein co-treated with Dexamethasone co-treated with 1-Methyl-3-isobutylxanthine co-treated with Indomethacin co-treated with bisphenol F] results in decreased expression of SETD4 mRNA (PMID 28628672)
- [INS protein co-treated with Dexamethasone co-treated with 1-Methyl-3-isobutylxanthine co-treated with Indomethacin co-treated with bisphenol F] results in decreased expression of SETD5 mRNA (PMID 28628672)
- [INS protein co-treated with Dexamethasone co-treated with 1-Methyl-3-isobutylxanthine co-treated with Indomethacin co-treated with bisphenol F] results in decreased expression of SET mRNA (PMID 28628672)
- [INS protein co-treated with Dexamethasone co-treated with 1-Methyl-3-isobutylxanthine co-treated with Indomethacin co-treated with bisphenol F] results in decreased expression of SH2B3 mRNA (PMID 28628672)
- [INS protein co-treated with Dexamethasone co-treated with 1-Methyl-3-isobutylxanthine co-treated with Indomethacin co-treated with bisphenol F] results in decreased expression of SH3BP5 mRNA (PMID 28628672)
- [INS protein co-treated with Dexamethasone co-treated with 1-Methyl-3-isobutylxanthine co-treated with Indomethacin co-treated with bisphenol F] results in decreased expression of SH3KBP1 mRNA (PMID 28628672)
- [INS protein co-treated with Dexamethasone co-treated with 1-Methyl-3-isobutylxanthine co-treated with Indomethacin co-treated with bisphenol F] results in decreased expression of SKIC2 mRNA (PMID 28628672)
- [INS protein co-treated with Dexamethasone co-treated with 1-Methyl-3-isobutylxanthine co-treated with Indomethacin co-treated with bisphenol F] results in decreased expression of SLC16A12 mRNA (PMID 28628672)
- [INS protein co-treated with Dexamethasone co-treated with 1-Methyl-3-isobutylxanthine co-treated with Indomethacin co-treated with bisphenol F] results in decreased expression of SLC25A5P7 mRNA (PMID 28628672)
- [INS protein co-treated with Dexamethasone co-treated with 1-Methyl-3-isobutylxanthine co-treated with Indomethacin co-treated with bisphenol F] results in decreased expression of SLC26A6 mRNA (PMID 28628672)
- [INS protein co-treated with Dexamethasone co-treated with 1-Methyl-3-isobutylxanthine co-treated with Indomethacin co-treated with bisphenol F] results in decreased expression of SLC35E1 mRNA (PMID 28628672)
- [INS protein co-treated with Dexamethasone co-treated with 1-Methyl-3-isobutylxanthine co-treated with Indomethacin co-treated with bisphenol F] results in decreased expression of SLC35E2B mRNA (PMID 28628672)
- [INS protein co-treated with Dexamethasone co-treated with 1-Methyl-3-isobutylxanthine co-treated with Indomethacin co-treated with bisphenol F] results in decreased expression of SLC35E4 mRNA (PMID 28628672)
- [INS protein co-treated with Dexamethasone co-treated with 1-Methyl-3-isobutylxanthine co-treated with Indomethacin co-treated with bisphenol F] results in decreased expression of SLC3A2 mRNA (PMID 28628672)
- [INS protein co-treated with Dexamethasone co-treated with 1-Methyl-3-isobutylxanthine co-treated with Indomethacin co-treated with bisphenol F] results in decreased expression of SLC4A7 mRNA (PMID 28628672)
- [INS protein co-treated with Dexamethasone co-treated with 1-Methyl-3-isobutylxanthine co-treated with Indomethacin co-treated with bisphenol F] results in decreased expression of SLX1A mRNA (PMID 28628672)
- [INS protein co-treated with Dexamethasone co-treated with 1-Methyl-3-isobutylxanthine co-treated with Indomethacin co-treated with bisphenol F] results in decreased expression of SLX4 mRNA (PMID 28628672)
- [INS protein co-treated with Dexamethasone co-treated with 1-Methyl-3-isobutylxanthine co-treated with Indomethacin co-treated with bisphenol F] results in decreased expression of SMG1 mRNA (PMID 28628672)
- [INS protein co-treated with Dexamethasone co-treated with 1-Methyl-3-isobutylxanthine co-treated with Indomethacin co-treated with bisphenol F] results in decreased expression of SMIM30 mRNA (PMID 28628672)
- [INS protein co-treated with Dexamethasone co-treated with 1-Methyl-3-isobutylxanthine co-treated with Indomethacin co-treated with bisphenol F] results in decreased expression of SNAPC3 mRNA (PMID 28628672)
- [INS protein co-treated with Dexamethasone co-treated with 1-Methyl-3-isobutylxanthine co-treated with Indomethacin co-treated with bisphenol F] results in decreased expression of SOBP mRNA (PMID 28628672)
- [INS protein co-treated with Dexamethasone co-treated with 1-Methyl-3-isobutylxanthine co-treated with Indomethacin co-treated with bisphenol F] results in decreased expression of SORD mRNA (PMID 28628672)
- [INS protein co-treated with Dexamethasone co-treated with 1-Methyl-3-isobutylxanthine co-treated with Indomethacin co-treated with bisphenol F] results in decreased expression of SPDYE21 mRNA (PMID 28628672)
- [INS protein co-treated with Dexamethasone co-treated with 1-Methyl-3-isobutylxanthine co-treated with Indomethacin co-treated with bisphenol F] results in decreased expression of SPG7 mRNA (PMID 28628672)
- [INS protein co-treated with Dexamethasone co-treated with 1-Methyl-3-isobutylxanthine co-treated with Indomethacin co-treated with bisphenol F] results in decreased expression of SPIN1 mRNA (PMID 28628672)
- [INS protein co-treated with Dexamethasone co-treated with 1-Methyl-3-isobutylxanthine co-treated with Indomethacin co-treated with bisphenol F] results in decreased expression of SPNS1 mRNA (PMID 28628672)
- [INS protein co-treated with Dexamethasone co-treated with 1-Methyl-3-isobutylxanthine co-treated with Indomethacin co-treated with bisphenol F] results in decreased expression of SPPL3 mRNA (PMID 28628672)
- [INS protein co-treated with Dexamethasone co-treated with 1-Methyl-3-isobutylxanthine co-treated with Indomethacin co-treated with bisphenol F] results in decreased expression of SPRY4 mRNA (PMID 28628672)
- [INS protein co-treated with Dexamethasone co-treated with 1-Methyl-3-isobutylxanthine co-treated with Indomethacin co-treated with bisphenol F] results in decreased expression of SRP9 mRNA (PMID 28628672)
- [INS protein co-treated with Dexamethasone co-treated with 1-Methyl-3-isobutylxanthine co-treated with Indomethacin co-treated with bisphenol F] results in decreased expression of SRSF11 mRNA (PMID 28628672)
- [INS protein co-treated with Dexamethasone co-treated with 1-Methyl-3-isobutylxanthine co-treated with Indomethacin co-treated with bisphenol F] results in decreased expression of SRXN1 mRNA (PMID 28628672)
- [INS protein co-treated with Dexamethasone co-treated with 1-Methyl-3-isobutylxanthine co-treated with Indomethacin co-treated with bisphenol F] results in decreased expression of STIP1 mRNA (PMID 28628672)
- [INS protein co-treated with Dexamethasone co-treated with 1-Methyl-3-isobutylxanthine co-treated with Indomethacin co-treated with bisphenol F] results in decreased expression of STK38 mRNA (PMID 28628672)
- [INS protein co-treated with Dexamethasone co-treated with 1-Methyl-3-isobutylxanthine co-treated with Indomethacin co-treated with bisphenol F] results in decreased expression of STX4 mRNA (PMID 28628672)
- [INS protein co-treated with Dexamethasone co-treated with 1-Methyl-3-isobutylxanthine co-treated with Indomethacin co-treated with bisphenol F] results in decreased expression of STXBP4 mRNA (PMID 28628672)
- [INS protein co-treated with Dexamethasone co-treated with 1-Methyl-3-isobutylxanthine co-treated with Indomethacin co-treated with bisphenol F] results in decreased expression of SUGP2 mRNA (PMID 28628672)
- [INS protein co-treated with Dexamethasone co-treated with 1-Methyl-3-isobutylxanthine co-treated with Indomethacin co-treated with bisphenol F] results in decreased expression of SVEP1 mRNA (PMID 28628672)
- [INS protein co-treated with Dexamethasone co-treated with 1-Methyl-3-isobutylxanthine co-treated with Indomethacin co-treated with bisphenol F] results in decreased expression of TARBP2 mRNA (PMID 28628672)
- [INS protein co-treated with Dexamethasone co-treated with 1-Methyl-3-isobutylxanthine co-treated with Indomethacin co-treated with bisphenol F] results in decreased expression of TBCD mRNA (PMID 28628672)
- [INS protein co-treated with Dexamethasone co-treated with 1-Methyl-3-isobutylxanthine co-treated with Indomethacin co-treated with bisphenol F] results in decreased expression of TCF25 mRNA (PMID 28628672)
- [INS protein co-treated with Dexamethasone co-treated with 1-Methyl-3-isobutylxanthine co-treated with Indomethacin co-treated with bisphenol F] results in decreased expression of TFPI2 mRNA (PMID 28628672)
- [INS protein co-treated with Dexamethasone co-treated with 1-Methyl-3-isobutylxanthine co-treated with Indomethacin co-treated with bisphenol F] results in decreased expression of THAP11 mRNA (PMID 28628672)
- [INS protein co-treated with Dexamethasone co-treated with 1-Methyl-3-isobutylxanthine co-treated with Indomethacin co-treated with bisphenol F] results in decreased expression of THBS3 mRNA (PMID 28628672)
- [INS protein co-treated with Dexamethasone co-treated with 1-Methyl-3-isobutylxanthine co-treated with Indomethacin co-treated with bisphenol F] results in decreased expression of THOC5 mRNA (PMID 28628672)
- [INS protein co-treated with Dexamethasone co-treated with 1-Methyl-3-isobutylxanthine co-treated with Indomethacin co-treated with bisphenol F] results in decreased expression of THOP1 mRNA (PMID 28628672)
- [INS protein co-treated with Dexamethasone co-treated with 1-Methyl-3-isobutylxanthine co-treated with Indomethacin co-treated with bisphenol F] results in decreased expression of TLN1 mRNA (PMID 28628672)
- [INS protein co-treated with Dexamethasone co-treated with 1-Methyl-3-isobutylxanthine co-treated with Indomethacin co-treated with bisphenol F] results in decreased expression of TMEM171 mRNA (PMID 28628672)
- [INS protein co-treated with Dexamethasone co-treated with 1-Methyl-3-isobutylxanthine co-treated with Indomethacin co-treated with bisphenol F] results in decreased expression of TMEM230 mRNA (PMID 28628672)
- [INS protein co-treated with Dexamethasone co-treated with 1-Methyl-3-isobutylxanthine co-treated with Indomethacin co-treated with bisphenol F] results in decreased expression of TMEM254 mRNA (PMID 28628672)
- [INS protein co-treated with Dexamethasone co-treated with 1-Methyl-3-isobutylxanthine co-treated with Indomethacin co-treated with bisphenol F] results in decreased expression of TMEM50A mRNA (PMID 28628672)
- [INS protein co-treated with Dexamethasone co-treated with 1-Methyl-3-isobutylxanthine co-treated with Indomethacin co-treated with bisphenol F] results in decreased expression of TMTC4 mRNA (PMID 28628672)
- [INS protein co-treated with Dexamethasone co-treated with 1-Methyl-3-isobutylxanthine co-treated with Indomethacin co-treated with bisphenol F] results in decreased expression of TNFRSF10B mRNA (PMID 28628672)
- [INS protein co-treated with Dexamethasone co-treated with 1-Methyl-3-isobutylxanthine co-treated with Indomethacin co-treated with bisphenol F] results in decreased expression of TNIP2 mRNA (PMID 28628672)
- [INS protein co-treated with Dexamethasone co-treated with 1-Methyl-3-isobutylxanthine co-treated with Indomethacin co-treated with bisphenol F] results in decreased expression of TNXB mRNA (PMID 28628672)
- [INS protein co-treated with Dexamethasone co-treated with 1-Methyl-3-isobutylxanthine co-treated with Indomethacin co-treated with bisphenol F] results in decreased expression of TP53BP1 mRNA (PMID 28628672)
- [INS protein co-treated with Dexamethasone co-treated with 1-Methyl-3-isobutylxanthine co-treated with Indomethacin co-treated with bisphenol F] results in decreased expression of TPCN1 mRNA (PMID 28628672)
- [INS protein co-treated with Dexamethasone co-treated with 1-Methyl-3-isobutylxanthine co-treated with Indomethacin co-treated with bisphenol F] results in decreased expression of TPD52L2 mRNA (PMID 28628672)
- [INS protein co-treated with Dexamethasone co-treated with 1-Methyl-3-isobutylxanthine co-treated with Indomethacin co-treated with bisphenol F] results in decreased expression of TPM3 mRNA (PMID 28628672)
- [INS protein co-treated with Dexamethasone co-treated with 1-Methyl-3-isobutylxanthine co-treated with Indomethacin co-treated with bisphenol F] results in decreased expression of TPM4 mRNA (PMID 28628672)
- [INS protein co-treated with Dexamethasone co-treated with 1-Methyl-3-isobutylxanthine co-treated with Indomethacin co-treated with bisphenol F] results in decreased expression of TRADD mRNA (PMID 28628672)
- [INS protein co-treated with Dexamethasone co-treated with 1-Methyl-3-isobutylxanthine co-treated with Indomethacin co-treated with bisphenol F] results in decreased expression of TRIM66 mRNA (PMID 28628672)
- [INS protein co-treated with Dexamethasone co-treated with 1-Methyl-3-isobutylxanthine co-treated with Indomethacin co-treated with bisphenol F] results in decreased expression of TROAP mRNA (PMID 28628672)
- [INS protein co-treated with Dexamethasone co-treated with 1-Methyl-3-isobutylxanthine co-treated with Indomethacin co-treated with bisphenol F] results in decreased expression of TRPC4AP mRNA (PMID 28628672)
- [INS protein co-treated with Dexamethasone co-treated with 1-Methyl-3-isobutylxanthine co-treated with Indomethacin co-treated with bisphenol F] results in decreased expression of TRPM7 mRNA (PMID 28628672)
- [INS protein co-treated with Dexamethasone co-treated with 1-Methyl-3-isobutylxanthine co-treated with Indomethacin co-treated with bisphenol F] results in decreased expression of TSPAN33 mRNA (PMID 28628672)
- [INS protein co-treated with Dexamethasone co-treated with 1-Methyl-3-isobutylxanthine co-treated with Indomethacin co-treated with bisphenol F] results in decreased expression of TTC21A mRNA (PMID 28628672)
- [INS protein co-treated with Dexamethasone co-treated with 1-Methyl-3-isobutylxanthine co-treated with Indomethacin co-treated with bisphenol F] results in decreased expression of TTC28 mRNA (PMID 28628672)
- [INS protein co-treated with Dexamethasone co-treated with 1-Methyl-3-isobutylxanthine co-treated with Indomethacin co-treated with bisphenol F] results in decreased expression of TTLL11 mRNA (PMID 28628672)
- [INS protein co-treated with Dexamethasone co-treated with 1-Methyl-3-isobutylxanthine co-treated with Indomethacin co-treated with bisphenol F] results in decreased expression of TTLL3 mRNA (PMID 28628672)
- [INS protein co-treated with Dexamethasone co-treated with 1-Methyl-3-isobutylxanthine co-treated with Indomethacin co-treated with bisphenol F] results in decreased expression of TUBA1A mRNA (PMID 28628672)
- [INS protein co-treated with Dexamethasone co-treated with 1-Methyl-3-isobutylxanthine co-treated with Indomethacin co-treated with bisphenol F] results in decreased expression of TUBA1B mRNA (PMID 28628672)
- [INS protein co-treated with Dexamethasone co-treated with 1-Methyl-3-isobutylxanthine co-treated with Indomethacin co-treated with bisphenol F] results in decreased expression of TUBA1C mRNA (PMID 28628672)
- [INS protein co-treated with Dexamethasone co-treated with 1-Methyl-3-isobutylxanthine co-treated with Indomethacin co-treated with bisphenol F] results in decreased expression of TUBB8 mRNA (PMID 28628672)
- [INS protein co-treated with Dexamethasone co-treated with 1-Methyl-3-isobutylxanthine co-treated with Indomethacin co-treated with bisphenol F] results in decreased expression of TUBGCP5 mRNA (PMID 28628672)
- [INS protein co-treated with Dexamethasone co-treated with 1-Methyl-3-isobutylxanthine co-treated with Indomethacin co-treated with bisphenol F] results in decreased expression of TVP23C mRNA (PMID 28628672)
- [INS protein co-treated with Dexamethasone co-treated with 1-Methyl-3-isobutylxanthine co-treated with Indomethacin co-treated with bisphenol F] results in decreased expression of UBAP1L mRNA (PMID 28628672)
- [INS protein co-treated with Dexamethasone co-treated with 1-Methyl-3-isobutylxanthine co-treated with Indomethacin co-treated with bisphenol F] results in decreased expression of UBE2Q2P1 mRNA (PMID 28628672)
- [INS protein co-treated with Dexamethasone co-treated with 1-Methyl-3-isobutylxanthine co-treated with Indomethacin co-treated with bisphenol F] results in decreased expression of UBXN7 mRNA (PMID 28628672)
- [INS protein co-treated with Dexamethasone co-treated with 1-Methyl-3-isobutylxanthine co-treated with Indomethacin co-treated with bisphenol F] results in decreased expression of UHRF2 mRNA (PMID 28628672)
- [INS protein co-treated with Dexamethasone co-treated with 1-Methyl-3-isobutylxanthine co-treated with Indomethacin co-treated with bisphenol F] results in decreased expression of ULK3 mRNA (PMID 28628672)
- [INS protein co-treated with Dexamethasone co-treated with 1-Methyl-3-isobutylxanthine co-treated with Indomethacin co-treated with bisphenol F] results in decreased expression of UNC13B mRNA (PMID 28628672)
- [INS protein co-treated with Dexamethasone co-treated with 1-Methyl-3-isobutylxanthine co-treated with Indomethacin co-treated with bisphenol F] results in decreased expression of UPF3A mRNA (PMID 28628672)
- [INS protein co-treated with Dexamethasone co-treated with 1-Methyl-3-isobutylxanthine co-treated with Indomethacin co-treated with bisphenol F] results in decreased expression of UQCRC2 mRNA (PMID 28628672)
- [INS protein co-treated with Dexamethasone co-treated with 1-Methyl-3-isobutylxanthine co-treated with Indomethacin co-treated with bisphenol F] results in decreased expression of URB1 mRNA (PMID 28628672)
- [INS protein co-treated with Dexamethasone co-treated with 1-Methyl-3-isobutylxanthine co-treated with Indomethacin co-treated with bisphenol F] results in decreased expression of USP24 mRNA (PMID 28628672)
- [INS protein co-treated with Dexamethasone co-treated with 1-Methyl-3-isobutylxanthine co-treated with Indomethacin co-treated with bisphenol F] results in decreased expression of USP34 mRNA (PMID 28628672)
- [INS protein co-treated with Dexamethasone co-treated with 1-Methyl-3-isobutylxanthine co-treated with Indomethacin co-treated with bisphenol F] results in decreased expression of USP40 mRNA (PMID 28628672)
- [INS protein co-treated with Dexamethasone co-treated with 1-Methyl-3-isobutylxanthine co-treated with Indomethacin co-treated with bisphenol F] results in decreased expression of USP8 mRNA (PMID 28628672)
- [INS protein co-treated with Dexamethasone co-treated with 1-Methyl-3-isobutylxanthine co-treated with Indomethacin co-treated with bisphenol F] results in decreased expression of VARS2 mRNA (PMID 28628672)
- [INS protein co-treated with Dexamethasone co-treated with 1-Methyl-3-isobutylxanthine co-treated with Indomethacin co-treated with bisphenol F] results in decreased expression of VAT1 mRNA (PMID 28628672)
- [INS protein co-treated with Dexamethasone co-treated with 1-Methyl-3-isobutylxanthine co-treated with Indomethacin co-treated with bisphenol F] results in decreased expression of VCAN mRNA (PMID 28628672)
- [INS protein co-treated with Dexamethasone co-treated with 1-Methyl-3-isobutylxanthine co-treated with Indomethacin co-treated with bisphenol F] results in decreased expression of VCL mRNA (PMID 28628672)
- [INS protein co-treated with Dexamethasone co-treated with 1-Methyl-3-isobutylxanthine co-treated with Indomethacin co-treated with bisphenol F] results in decreased expression of VDAC1 mRNA (PMID 28628672)
- [INS protein co-treated with Dexamethasone co-treated with 1-Methyl-3-isobutylxanthine co-treated with Indomethacin co-treated with bisphenol F] results in decreased expression of VDAC2 mRNA (PMID 28628672)
- [INS protein co-treated with Dexamethasone co-treated with 1-Methyl-3-isobutylxanthine co-treated with Indomethacin co-treated with bisphenol F] results in decreased expression of VDAC3 mRNA (PMID 28628672)
- [INS protein co-treated with Dexamethasone co-treated with 1-Methyl-3-isobutylxanthine co-treated with Indomethacin co-treated with bisphenol F] results in decreased expression of VGLL3 mRNA (PMID 28628672)
- [INS protein co-treated with Dexamethasone co-treated with 1-Methyl-3-isobutylxanthine co-treated with Indomethacin co-treated with bisphenol F] results in decreased expression of VIM mRNA (PMID 28628672)
- [INS protein co-treated with Dexamethasone co-treated with 1-Methyl-3-isobutylxanthine co-treated with Indomethacin co-treated with bisphenol F] results in decreased expression of VOPP1 mRNA (PMID 28628672)
- [INS protein co-treated with Dexamethasone co-treated with 1-Methyl-3-isobutylxanthine co-treated with Indomethacin co-treated with bisphenol F] results in decreased expression of VPS13B mRNA (PMID 28628672)
- [INS protein co-treated with Dexamethasone co-treated with 1-Methyl-3-isobutylxanthine co-treated with Indomethacin co-treated with bisphenol F] results in decreased expression of VPS13D mRNA (PMID 28628672)
- [INS protein co-treated with Dexamethasone co-treated with 1-Methyl-3-isobutylxanthine co-treated with Indomethacin co-treated with bisphenol F] results in decreased expression of VPS39 mRNA (PMID 28628672)
- [INS protein co-treated with Dexamethasone co-treated with 1-Methyl-3-isobutylxanthine co-treated with Indomethacin co-treated with bisphenol F] results in decreased expression of VPS41 mRNA (PMID 28628672)
- [INS protein co-treated with Dexamethasone co-treated with 1-Methyl-3-isobutylxanthine co-treated with Indomethacin co-treated with bisphenol F] results in decreased expression of VPS8 mRNA (PMID 28628672)
- [INS protein co-treated with Dexamethasone co-treated with 1-Methyl-3-isobutylxanthine co-treated with Indomethacin co-treated with bisphenol F] results in decreased expression of VRK3 mRNA (PMID 28628672)
- [INS protein co-treated with Dexamethasone co-treated with 1-Methyl-3-isobutylxanthine co-treated with Indomethacin co-treated with bisphenol F] results in decreased expression of VSTM4 mRNA (PMID 28628672)
- [INS protein co-treated with Dexamethasone co-treated with 1-Methyl-3-isobutylxanthine co-treated with Indomethacin co-treated with bisphenol F] results in decreased expression of VTA1 mRNA (PMID 28628672)
